Reaction: Naphthyl-2-methyl-succinyl-CoA <-> 2 H+ + Naphthyl-2-methylene-succinyl-CoA (SABIO-RK)